NDUFA9 (Homo sapiens): relations recorded in Recon X
The pairs below are inferred automatically from reactions and complexes. Any citations are for those, not for the pair itself.

NDUFA9 catalyses a step that follows the step catalysed by ABAT [PMID 2925663, 7721088, 8155713, 8269919, 8786138, 9417993 and 1 more]; ALDH1B1 [PMID 7180843, 10453733, 11047755, 19185523, 19185524]; ALDH2 [PMID 7180843, 10453733, 11047755, 19185523, 19185524]; ALDH3A2 [PMID 7180843, 10453733, 11047755, 19185523, 19185524]; ALDH7A1 [PMID 7180843, 10453733, 11047755, 19185523, 19185524]; ALDH9A1 [PMID 7180843, 10453733, 11047755, 19185523, 19185524]; CFAP410 [PMID 340460, 2115809, 2923620, 3338458, 7180843, 8401296 and 8 more]; COQ3 [PMID 1965190, 7180843, 7380842, 10777520, 11051212, 19185523 and 1 more]; ENTPD1 [PMID 3081514, 7180843, 19185523, 19185524]; ENTPD3 [PMID 3081514, 7180843, 19185523, 19185524]; ENTPD8 [PMID 3081514, 7180843, 19185523, 19185524]; LEFTY1 [PMID 3597357, 7180843, 9214289, 19185523, 19185524]; MARK1 [PMID 340460, 2115809, 2923620, 3338458, 7180843, 8401296 and 8 more]; PFKL [PMID 340460, 2115809, 2923620, 3338458, 7180843, 8401296 and 8 more]; PFKM [PMID 340460, 2115809, 2923620, 3338458, 7180843, 8401296 and 8 more]; PFKP [PMID 340460, 2115809, 2923620, 3338458, 7180843, 8401296 and 8 more]; PYCR1 [PMID 3597357, 7180843, 9214289, 19185523, 19185524]; PYCR2 [PMID 3597357, 7180843, 9214289, 19185523, 19185524]; PYCR3 [PMID 3597357, 7180843, 9214289, 19185523, 19185524]; VNN1 [PMID 7180843, 10453733, 11047755, 19185523, 19185524]; VNN2 [PMID 7180843, 10453733, 11047755, 19185523, 19185524]; VNN3P [PMID 7180843, 10453733, 11047755, 19185523, 19185524].
NDUFA9 catalyses a step that precedes the step catalysed by ABAT [PMID 2925663, 7721088, 8155713, 8269919, 8786138, 9417993 and 1 more]; ALDH1B1 [PMID 7180843, 10453733, 11047755, 19185523, 19185524]; ALDH2 [PMID 7180843, 10453733, 11047755, 19185523, 19185524]; ALDH3A2 [PMID 7180843, 10453733, 11047755, 19185523, 19185524]; ALDH7A1 [PMID 7180843, 10453733, 11047755, 19185523, 19185524]; ALDH9A1 [PMID 7180843, 10453733, 11047755, 19185523, 19185524]; CFAP410 [PMID 340460, 2115809, 2923620, 3338458, 7180843, 8401296 and 8 more]; ENTPD1 [PMID 3081514, 7180843, 19185523, 19185524]; ENTPD3 [PMID 3081514, 7180843, 19185523, 19185524]; ENTPD8 [PMID 3081514, 7180843, 19185523, 19185524]; LEFTY1 [PMID 3597357, 7180843, 9214289, 19185523, 19185524]; MARK1 [PMID 340460, 2115809, 2923620, 3338458, 7180843, 8401296 and 8 more]; PFKL [PMID 340460, 2115809, 2923620, 3338458, 7180843, 8401296 and 8 more]; PFKM [PMID 340460, 2115809, 2923620, 3338458, 7180843, 8401296 and 8 more]; PFKP [PMID 340460, 2115809, 2923620, 3338458, 7180843, 8401296 and 8 more]; PYCR1 [PMID 3597357, 7180843, 9214289, 19185523, 19185524]; PYCR2 [PMID 3597357, 7180843, 9214289, 19185523, 19185524]; PYCR3 [PMID 3597357, 7180843, 9214289, 19185523, 19185524]; VNN1 [PMID 7180843, 10453733, 11047755, 19185523, 19185524]; VNN2 [PMID 7180843, 10453733, 11047755, 19185523, 19185524]; VNN3P [PMID 7180843, 10453733, 11047755, 19185523, 19185524].
NDUFA9 controls consumption of 4-Aminobutanoate [PMID 2925663, 8155713, 8269919, 8786138, 9417993]; 4-ammoniobutanal [PMID 2925663, 8155713, 8269919, 8786138, 9417993]; coenzyme Q10 [PMID 7180843, 9878551, 11695836, 12231006, 12837546, 14741580 and 5 more].
NDUFA9 controls production of 4-Aminobutanoate [PMID 2925663, 8155713, 8269919, 8786138, 9417993]; 4-ammoniobutanal [PMID 2925663, 8155713, 8269919, 8786138, 9417993]; ubiquinol-10 [PMID 7180843, 19185523, 19185524].
NDUFA9 is in a complex with NDUFA1 [PMID 12611891, 14681455, 15317750, 16756485, 16828051, 24344204 and 1 more]; NDUFA10 [PMID 12611891, 14681455, 15317750, 16756485, 16828051, 17438127 and 2 more]; NDUFA11 [PMID 12611891, 14681455, 16756485, 16828051, 24344204, 30030361]; NDUFA12 [PMID 12611891, 14681455, 16756485, 16828051, 24344204, 30030361]; NDUFA13 [PMID 12611891, 14681455, 16756485, 16828051, 24344204, 30030361]; NDUFA2 [PMID 12611891, 12941961, 14681455, 16756485, 16828051, 24344204 and 1 more]; NDUFA3 [PMID 12611891, 14681455, 15317750, 16756485, 16828051, 24344204 and 1 more]; NDUFA4 [PMID 12611891]; NDUFA5 [PMID 12611891, 14681455, 16756485, 16828051, 24344204, 30030361]; NDUFA6 [PMID 12611891, 12941961, 14681455, 15317750, 16756485, 16828051 and 3 more]; NDUFA7 [PMID 12611891, 14681455, 16756485, 16828051, 24344204, 30030361]; NDUFA8 [PMID 12611891, 14681455, 15317750, 16756485, 16828051, 24344204 and 1 more]; NDUFAB1 [PMID 12611891, 14681455, 16756485, 16828051, 24344204, 30030361]; NDUFB1 [PMID 12611891, 14681455, 16756485, 16828051, 24344204, 30030361]; NDUFB10 [PMID 12611891, 14681455, 16756485, 16828051, 24344204, 30030361]; NDUFB2 [PMID 12611891, 14681455, 16756485, 16828051, 24344204, 30030361]; NDUFB3 [PMID 12611891, 14681455, 16756485, 16828051, 24344204, 30030361]; NDUFB4 [PMID 12611891, 14681455, 16756485, 16828051, 24344204, 30030361]; NDUFB5 [PMID 12611891, 14681455, 16756485, 16828051, 24344204, 30030361]; NDUFB6 [PMID 12611891, 12941961, 14681455, 16756485, 16828051, 17557076 and 2 more]; NDUFB7 [PMID 12611891, 14681455, 16756485, 16828051, 24344204, 30030361]; NDUFB8 [PMID 12611891, 14681455, 16756485, 16828051, 17438127, 24344204 and 1 more]; NDUFB9 [PMID 12611891, 14681455, 16756485, 16828051, 24344204, 30030361]; NDUFC1 [PMID 12611891, 14681455, 15317750, 16756485, 16828051, 24344204 and 1 more]; NDUFC2 [PMID 12611891, 14681455, 16756485, 16828051, 24344204, 30030361].
NDUFA9 is in a complex with NDUFS1 [PMID 12611891, 14681455, 16756485, 16828051, 17438127, 24344204 and 1 more]; NDUFS2 [PMID 12611891, 12941961, 14681455, 16756485, 16828051, 17438127 and 2 more]; NDUFS3 [PMID 12611891, 12941961, 14681455, 16756485, 16828051, 17557076 and 2 more]; NDUFS4 [PMID 12611891, 12941961, 14681455, 16756485, 16828051, 17438127 and 2 more]; NDUFS5 [PMID 12611891, 12941961, 14681455, 15317750, 16756485, 16828051 and 2 more]; NDUFS6 [PMID 12611891, 14681455, 16756485, 16828051, 17438127, 24344204 and 1 more]; NDUFS7 [PMID 12611891, 12941961, 14681455, 16756485, 16828051, 17438127 and 3 more]; NDUFS8 [PMID 12611891, 14681455, 16756485, 16828051, 24344204, 30030361]; NDUFV1 [PMID 12611891, 14681455, 16756485, 16828051, 17438127, 24344204 and 1 more]; NDUFV2 [PMID 12611891, 12941961, 14681455, 16756485, 16828051, 17438127 and 2 more]; NDUFV3 [PMID 12611891, 14681455, 16756485, 16828051, 17438127, 24344204 and 1 more]; TUSC3.